# Esmirtazapine H1-Antihistamine Blood Vessel Constriction Action Pathway (SMP0175044)

Organism: Homo sapiens
Category: Metabolite Pathway / Drug Action

## Summary
Esmirtazapine is an H1-antihistamine. H1-antihistamines interfere with the agonist action of histamine at the H1 receptor and are administered to attenuate inflammatory process in order to treat conditions such as allergic rhinitis, allergic conjunctivitis, and urticaria. H1-antihistamines act on H1 receptors in T-cells to inhibit the immune response, in blood vessels to constrict dilated blood vessels, and in smooth muscles of lungs and intestines to relax those muscles. Allergies causes blood vessel dilation which causes swelling (edema) and fluid leakage. Esmirtazapine inhibits the H1 histamine receptor on blood vessel endothelial cells. This normally activates the Gq signalling cascade which activates phospholipase C which catalyzes the production of Inositol 1,4,5-trisphosphate (IP3) and Diacylglycerol (DAG). Because of the inhibition, IP3 doesn't activate the release of calcium from the sarcoplasmic reticulum, and DAG doesn't activate the release of calcium into the cytosol of the endothelial cell. This causes a low concentration of calcium in the cytosol, and it, therefore, cannot bind to calmodulin. Calcium bound calmodulin is required for the activation of the calmodulin-binding domain of nitric oxide synthase. The inhibition of nitric oxide synthesis prevents the activation of myosin light chain phosphatase. This causes an accumulation of myosin light chain-phosphate which causes the muscle to contract and the blood vessel to constrict, decreasing the swelling and fluid leakage from the blood vessels caused by allergens.

## Proteins
Protein kinase C alpha type (PRKCA, P17252); Histamine H1 receptor (HRH1, P35367); Nitric oxide synthase, endothelial (NOS3, P29474); Voltage-dependent P/Q-type calcium channel subunit alpha-1A (CACNA1A, O00555); Voltage-dependent L-type calcium channel subunit beta-1 (CACNB1, Q02641); Voltage-dependent calcium channel subunit alpha-2/delta-2 (CACNA2D2, Q9NY47); Inositol 1,4,5-trisphosphate receptor type 1 (ITPR1, Q14643); Myosin light chain 3 (MYL3, P08590); Calmodulin-1 (CALM1, P0DP23); Myosin light chain kinase, smooth muscle (MYLK, Q15746); Phospholipase; Calmodulin

## Genes in the diagram
GNAQ, PLCB1, PPP1CB

## Compounds and other labels in the diagram
Activation; Calcium; Citrulline; diacylglycerol; FAD; Flavin Mononucleotide; Histamine; Hydrogen Ion; Inhibition; Inositol 1,4,5-trisphosphate; L-Arginine; Magnesium; Manganese; NADP; NADPH; Nitric oxide; Oxygen; Phosphatidylinositol 4,5-bisphosphate; Protein; Tetrahydrobiopterin; Water

## References
PMID 22035879, PMID 7913608, PMID 2174351, PMID 11752352, PMID 2890562, PMID 6701456, PMID 6387510, PMID 1678430, PMID 4074605, PMID 6449094, PMID 6385987, PMID 7925473, PMID 12508121, PMID 3417683, PMID 3357795, PMID 2789520, PMID 11118617